Organism: Dictyoglomus turgidum (strain DSM 6724 / Z-1310)

Member: Cysteine desulfurase IscS, gene iscS (Dtur_0719), UniProt B8DZS1, EC 2.8.1.7
  (sulfur carrier)-H + L-cysteine = (sulfur carrier)-SH + L-alanine [RHEA:43892]
  Cofactors: pyridoxal 5'-phosphate
  Location: Cytoplasm
  Evidence for the pathway: by sequence model

Pathway: iron-sulfur cluster biosynthesis (cofactor biosynthesis) in Dictyoglomus turgidum (strain DSM 6724 / Z-1310).
